Pathway figure: Proposed schematic depicting the signalling pathway via which TGFB1 promotes the osteogenesis and migration of osteoblasts
Paper: TGF-β1 promotes the osteoinduction of human osteoblasts via the PI3K/AKT/mTOR/S6K1 signalling pathway. Zhaodong Zhang, et al. Mol Med Rep. 2019 May;19(5):3505-3518. PMC6471541, F11
Candidate Homo sapiens genes, from OCR of the figure and alias matching: MMP2, RUNX2, MMP9

Caption: Proposed schematic depicting the signalling pathway via which TGF-β1 promotes the osteogenesis and migration of osteoblasts. AKT, protein kinase B; MMP, matrix metalloproteinase; mTOR, mammalian target of rapamycin; OCN, osteocalcin; OPN, osteopontin; Osterix, transcription factor Sp7; p70S6K, p70-S6 kinase 1; PI3K, phosphatidylinositol 3-kinase; Runx2, Runt-related transcription factor 2; TGF-β1, transforming growth factor β1.
